A logical model


Species
- TAB1/TAB2/TAK1_complex: symbol csa5; levels 0-1
- TIRAP/MYD88_complex: symbol csa1; levels 0-1
- RIPK1/TRAF6_complex: symbol csa10; levels 0-1
- TBK1/IKBKE_complex: symbol csa11; levels 0-1
- IKK_complex: symbol csa16; levels 0-1
- MAPK3_complex: symbol csa17; levels 0-1; fixed
- NFKB1/MAP3K8_complex: symbol csa19; levels 0-1; fixed
- NFKB_complex: symbol csa79; levels 0-1
- NCF/CYBB/CYBA_complex: symbol csa57; levels 0-1
- TNF/TNFRSF1A,B_complex: symbol csa50; levels 0-1
- CCNB1/CDC2_complex: symbol csa30; levels 0-1
- CCNB1/CDC2_complex: symbol csa31; levels 0-1
- ICAM/ITGB2/ITGAL_complex: symbol csa32; levels 0-1
- PIK3AP1/PIK3R5_complex: symbol csa36; levels 0-1
- GRB2/BLNK_complex: symbol csa35; levels 0-1
- PARVG/ILK_complex: symbol csa37; levels 0-1
- FYN/CD3E_complex: symbol csa38; levels 0-1
- FGF1/FGFR1_complex: symbol csa39; levels 0-1
- KLRK1/HCST_complex: symbol csa41; levels 0-1
- TGFB1/TGFBR1_complex: symbol csa51; levels 0-1
- LY96/TLR2,4_complex: symbol csa44; levels 0-1
- VEGFC/MET_complex: symbol csa48; levels 0-1
- CD72/PTPN6_complex: symbol csa64; levels 0-1
- IFNA1/IFNB1/IFNAR1/IFNAR2_complex: symbol csa102; levels 0-1
- LBP/CD14_complex: symbol csa43; levels 0-1
- FN1/ITGAV_complex: symbol csa47; levels 0-1
- EGF/EGFR_complex: symbol csa49; levels 0-1
- CXCR4/CXCL12_complex: symbol csa63; levels 0-1
- IL1A/IL1R1_complex: symbol csa45; levels 0-1
- PVRL1,3/PTPRC_complex: symbol csa52; levels 0-1; fixed
- DOCK2/CRKL_complex: symbol csa53; levels 0-1
- ITGAL/ITGB2_complex: symbol csa46; levels 0-1; fixed
- IGF1/IGF1R_complex: symbol csa55; levels 0-1
- CCNH/CDK7_complex: symbol csa33; levels 0-1
- PDGFA/PDGFRA_complex: symbol csa42; levels 0-1
- IL6/IL6ST_complex: symbol csa66; levels 0-1
- IL6/IL6R_complex: symbol csa67; levels 0-1
- IL18R/IL18_complex: symbol csa69; levels 0-1
- IL1B/IL1R1_complex: symbol csa70; levels 0-1
- IL17/IL17R_complex: symbol csa71; levels 0-1
- WNT/FRIZZLED_complex: symbol csa72; levels 0-1
- FRIZZLED/LRP1,5,6/WNT_complex: symbol csa73; levels 0-1
- FRIZZLED/LRP1,5,6_complex: symbol csa74; levels 0-1; fixed
- CTNNB/CK1A/AXIN/GSK3B/APC_complex: symbol csa75; levels 0-1; fixed
- FAS/FASL_complex: symbol csa76; levels 0-1; fixed
- IKBA/NFKB1/RELA_complex: symbol csa77; levels 0-1; fixed
- NFKB/N_complex: symbol csa80; levels 0-1
- IRAK1/IRAK4_complex: symbol csa81; levels 0-1
- TAB1/TAB2/TRAF6_complex: symbol csa85; levels 0-1
- TICAM1/TICAM2_complex: symbol csa87; levels 0-1
- ITGAL/ITGB2/ICAM2,3_complex: symbol csa88; levels 0-1
- KLRK1/HCST/MICB_complex: symbol csa91; levels 0-1
- TAB1/TAB2_complex: symbol csa93; levels 0-1
- MTORC1_complex: symbol csa95; levels 0-1
- ca2+/CALM_complex: symbol csa96; levels 0-1
- TRAF2/TRAF5_complex: symbol csa99; levels 0-1
- RANK/RANKL_complex: symbol csa100; levels 0-1
- SHP2/GRB2_complex: symbol csa101; levels 0-1
- CXCR6/ARRB1_complex: symbol csa54; levels 0-1
- STAT1/STAT2_complex: symbol csa103; levels 0-1
- ISGF3_complex: symbol csa105; levels 0-1
- ISGF3_complex: symbol csa106; levels 0-1
- JUN_phosphorylated: symbol sa3; levels 0-1
- TIRAP: symbol sa53; levels 0-1; fixed
- MYD88: symbol sa54; levels 0-1
- TICAM1: symbol sa68; levels 0-1
- RIPK1: symbol sa71; levels 0-1; fixed
- TRAF6: symbol sa72; levels 0-1; fixed
- TBK1: symbol sa76; levels 0-1; fixed
- IKBKE: symbol sa77; levels 0-1; fixed
- TRAF3: symbol sa80; levels 0-1
- IRF7_phosphorylated: symbol sa82; levels 0-1
- IRF3_phosphorylated: symbol sa84; levels 0-1
- FADD: symbol sa94; levels 0-1
- CASP8: symbol sa95; levels 0-1
- MAP4K4_phosphorylated: symbol sa112; levels 0-1; fixed
- MAP3K1_phosphorylated: symbol sa114; levels 0-1
- MAP2K4_phosphorylated: symbol sa116; levels 0-1
- MAPK8_phosphorylated: symbol sa117; levels 0-1
- MAP2K6_phosphorylated: symbol sa126; levels 0-1
- MAPK14_phosphorylated: symbol sa127; levels 0-1
- RUNX1: symbol sa136; levels 0-1
- CCL4_rna: symbol sa143; levels 0-1
- IL1B_rna: symbol sa144; levels 0-1
- ICAM1_rna: symbol sa147; levels 0-1
- IL6_rna: symbol sa151; levels 0-1
- NFKBIA_rna: symbol sa153; levels 0-1
- CXCL8_rna: symbol sa160; levels 0-1
- PTGS2_rna: symbol sa162; levels 0-1
- TNF_rna: symbol sa166; levels 0-1
- TRAF1_rna: symbol sa168; levels 0-1
- TNFAIP3_rna: symbol sa174; levels 0-1
- NRF1: symbol sa183; levels 0-1; fixed
- SARM1: symbol sa192; levels 0-1; fixed
- MAP3K14_phosphorylated: symbol sa197; levels 0-1
- MIR155_rna: symbol sa199; levels 0-1
- MMP3_rna: symbol sa202; levels 0-1
- MMP1_rna: symbol sa204; levels 0-1
- CDKN1A: symbol sa209; levels 0-1; fixed
- CCNA2: symbol sa212; levels 0-1
- CCND2: symbol sa213; levels 0-1
- MAP3K8_phosphorylated: symbol sa265; levels 0-1
- NFKB1: symbol sa266; levels 0-1
- MAP2K1_phosphorylated: symbol sa270; levels 0-1
- MAPK1_empty: symbol sa271; levels 0-1
- MAPK1_phosphorylated: symbol sa272; levels 0-1
- FOS: symbol sa274; levels 0-1
- BCL2A1_rna: symbol sa281; levels 0-1
- MIR346_rna: symbol sa284; levels 0-1; fixed
- TNF: symbol sa297; levels 0-1; fixed
- TRAF2: symbol sa299; levels 0-1
- MAP3K5: symbol sa301; levels 0-1
- PTPN11_phosphorylated: symbol sa305; levels 0-1
- GRB2: symbol sa306; levels 0-1
- GAB1: symbol sa308; levels 0-1; fixed
- PIK3R5_phosphorylated: symbol sa311; levels 0-1
- AKT2: symbol sa312; levels 0-1
- AKT2_phosphorylated: symbol sa313; levels 0-1
- PP2A: symbol sa314; levels 0-1; fixed
- CASP8AP2: symbol sa315; levels 0-1; fixed
- SOS1: symbol sa328; levels 0-1
- NRAS: symbol sa331; levels 0-1
- MAPKAPK2_phosphorylated: symbol sa356; levels 0-1
- RAF1_phosphorylated: symbol sa358; levels 0-1
- RAC1,2: symbol sa368; levels 0-1
- MAP2K3_phosphorylated: symbol sa371; levels 0-1
- RPS6KA5: symbol sa374; levels 0-1; fixed
- CREB1_phosphorylated: symbol sa376; levels 0-1
- MAP2K2_phosphorylated: symbol sa378; levels 0-1
- YWHAQ: symbol sa385; levels 0-1; fixed
- ARHGEF2: symbol sa390; levels 0-1; fixed
- YAP1_phosphorylated: symbol sa401; levels 0-1
- RHOA: symbol sa421; levels 0-1
- PLA2G2A_phosphorylated: symbol sa568; levels 0-1
- DUSP4: symbol sa627; levels 0-1; fixed
- RPS6KB1_phosphorylated: symbol sa682; levels 0-1
- FOXO1_phosphorylated: symbol sa684; levels 0-1
- FOXO1_phosphorylated: symbol sa685; levels 0-1
- BCL2L11_rna: symbol sa687; levels 0-1
- FASL_rna: symbol sa689; levels 0-1
- YWHAQ_rna: symbol sa693; levels 0-1
- TP53_phosphorylated: symbol sa695; levels 0-1
- BAX_rna: symbol sa697; levels 0-1
- TP73_phosphorylated: symbol sa699; levels 0-1; fixed
- PMAIP1_rna: symbol sa701; levels 0-1
- TNFRSF10A_rna: symbol sa704; levels 0-1
- TNFRSF10B_rna: symbol sa705; levels 0-1
- ARHGDIB: symbol sa711; levels 0-1; fixed
- ARHGEF1: symbol sa712; levels 0-1; fixed
- BCL2_phosphorylated: symbol sa717; levels 0-1
- VAV1,2_phosphorylated: symbol sa725; levels 0-1
- VAV1,2: symbol sa727; levels 0-1
- LCP2_phosphorylated: symbol sa729; levels 0-1
- CD19: symbol sa731; levels 0-1; fixed
- TYROBP_phosphorylated: symbol sa733; levels 0-1
- LCK_phosphorylated: symbol sa734; levels 0-1; fixed
- ZAP70_phosphorylated: symbol sa735; levels 0-1
- ZAP70: symbol sa737; levels 0-1
- TSC2_phosphorylated: symbol sa739; levels 0-1
- TGFB1: symbol sa746; levels 0-1
- STAT5A_phosphorylated: symbol sa755; levels 0-1
- JAK3: symbol sa757; levels 0-1
- STAT1_phosphorylated: symbol sa759; levels 0-1
- SRF: symbol sa761; levels 0-1; fixed
- SLC9A1: symbol sa770; levels 0-1; fixed
- RDX: symbol sa771; levels 0-1
- SHC2_phosphorylated: symbol sa777; levels 0-1
- SH2D1A: symbol sa780; levels 0-1; fixed
- FYN: symbol sa781; levels 0-1
- RPS6KA1_phosphorylated: symbol sa784; levels 0-1
- CRKL_phosphorylated: symbol sa786; levels 0-1
- RHOQ: symbol sa787; levels 0-1
- CALM1,3_phosphorylated: symbol sa788; levels 0-1; fixed
- PHKA2: symbol sa789; levels 0-1
- PHKA2_phosphorylated: symbol sa790; levels 0-1
- PPP3CB: symbol sa792; levels 0-1
- CALM1,3: symbol sa793; levels 0-1
- PP1R3B: symbol sa794; levels 0-1; fixed
- PYGB_phosphorylated: symbol sa796; levels 0-1
- CDC25B,C: symbol sa812; levels 0-1; fixed
- ABL1: symbol sa821; levels 0-1
- CSK: symbol sa824; levels 0-1
- PTK2B_phosphorylated: symbol sa826; levels 0-1
- DAXX: symbol sa828; levels 0-1
- DDIT3_phosphorylated: symbol sa831; levels 0-1
- ELK1_phosphorylated: symbol sa835; levels 0-1
- ETS1_phosphorylated: symbol sa839; levels 0-1
- FOXO3_phosphorylated: symbol sa844; levels 0-1
- GNB1: symbol sa845; levels 0-1; fixed
- ICAM2,3: symbol sa849; levels 0-1; fixed
- ILK: symbol sa858; levels 0-1
- IQGAP2: symbol sa860; levels 0-1
- IRF5: symbol sa862; levels 0-1
- JUND_phosphorylated: symbol sa869; levels 0-1
- LCK: symbol sa873; levels 0-1
- LCP2: symbol sa874; levels 0-1
- LEFTY2: symbol sa875; levels 0-1; fixed
- NFAT5_phosphorylated: symbol sa882; levels 0-1
- PIP4K2B: symbol sa890; levels 0-1
- PRKCH: symbol sa891; levels 0-1; fixed
- PARD3: symbol sa896; levels 0-1
- RAP1B_phosphorylated: symbol sa897; levels 0-1
- RASGRP3: symbol sa898; levels 0-1
- RB1_phosphorylated: symbol sa901; levels 0-1
- PLCB2: symbol sa903; levels 0-1
- PLXNB1: symbol sa904; levels 0-1; fixed
- MYL6,9: symbol sa906; levels 0-1
- PRKACG: symbol sa911; levels 0-1
- ADCY7: symbol sa913; levels 0-1
- active_cAMP_simple_molecule: symbol sa914; levels 0-1
- PRKCD: symbol sa917; levels 0-1; fixed
- MAP3K2,3,4: symbol sa918; levels 0-1; fixed
- MAPK7: symbol sa920; levels 0-1; fixed
- CD28: symbol sa922; levels 0-1; fixed
- PXN: symbol sa924; levels 0-1
- CTNND1: symbol sa926; levels 0-1; fixed
- CTNND1_phosphorylated: symbol sa927; levels 0-1
- LTBP1: symbol sa936; levels 0-1
- COMP: symbol sa937; levels 0-1; fixed
- GAB2_phosphorylated: symbol sa941; levels 0-1
- Apoptosis_phenotype: symbol sa948; levels 0-1
- SERPINE1_rna: symbol sa951; levels 0-1
- Cell growth/Survival/Proliferation_phenotype: symbol sa952; levels 0-1
- PI4,5-P_2_simple_molecule: symbol sa953; levels 0-1; fixed
- PI3,4,5-P_3_simple_molecule: symbol sa954; levels 0-1
- PERP_rna: symbol sa957; levels 0-1
- THBS1_rna: symbol sa959; levels 0-1
- Angiogenesis_phenotype: symbol sa960; levels 0-1
- FGF1: symbol sa963; levels 0-1; fixed
- MICB: symbol sa968; levels 0-1; fixed
- HCST: symbol sa970; levels 0-1; fixed
- PDGFA: symbol sa973; levels 0-1; fixed
- LBP: symbol sa978; levels 0-1; fixed
- LY96: symbol sa979; levels 0-1; fixed
- IL1A: symbol sa981; levels 0-1; fixed
- IL1R1: symbol sa982; levels 0-1; fixed
- ICAM1: symbol sa984; levels 0-1; fixed
- FN1: symbol sa989; levels 0-1; fixed
- VEGFC: symbol sa991; levels 0-1; fixed
- EGF: symbol sa993; levels 0-1; fixed
- DOCK2: symbol sa1001; levels 0-1; fixed
- ARHGAP35_phosphorylated: symbol sa1005; levels 0-1
- MDM2_phosphorylated: symbol sa1006; levels 0-1
- MDM2_rna: symbol sa1008; levels 0-1
- MDM2: symbol sa1009; levels 0-1
- PDE3A_phosphorylated: symbol sa1013; levels 0-1
- cAMP_simple_molecule: symbol sa1014; levels 0-1; fixed
- RAPGEF1: symbol sa1016; levels 0-1
- GNAI3: symbol sa1020; levels 0-1
- IGF1: symbol sa1025; levels 0-1; fixed
- TXK: symbol sa1027; levels 0-1; fixed
- CSF2_rna: symbol sa1029; levels 0-1
- STMN1_phosphorylated: symbol sa1031; levels 0-1
- H_2_O_2_simple_molecule: symbol sa1045; levels 0-1; fixed
- actived_H_2_O_2_simple_molecule: symbol sa1046; levels 0-1
- NLK_phosphorylated: symbol sa1081; levels 0-1
- IL18_rna: symbol sa1087; levels 0-1; fixed
- VEGFA_rna: symbol sa1098; levels 0-1
- IFNB1_rna: symbol sa1099; levels 0-1
- CXCL12: symbol sa1103; levels 0-1; fixed
- PTPN6: symbol sa1108; levels 0-1; fixed
- PARVG: symbol sa1115; levels 0-1; fixed
- PIK3AP1: symbol sa1117; levels 0-1; fixed
- BLNK: symbol sa1119; levels 0-1; fixed
- CDK7: symbol sa1122; levels 0-1; fixed
- CCNH: symbol sa1123; levels 0-1; fixed
- MIR451A_rna: symbol sa1124; levels 0-1; fixed
- p38MAPK_rna: symbol sa1128; levels 0-1
- cGAS: symbol sa1131; levels 0-1
- cGAS_rna: symbol sa1133; levels 0-1; fixed
- ZC3H12A: symbol sa1140; levels 0-1
- IL6: symbol sa1143; levels 0-1
- MIR10a_rna: symbol sa1150; levels 0-1
- YY1: symbol sa1153; levels 0-1
- IRAK4_rna: symbol sa1156; levels 0-1
- MAP3K7_rna: symbol sa1158; levels 0-1
- BTRC_rna: symbol sa1160; levels 0-1
- IL7_rna: symbol sa1171; levels 0-1; fixed
- IL17A_rna: symbol sa1174; levels 0-1
- IL17F_rna: symbol sa1177; levels 0-1
- IL7: symbol sa1172; levels 0-1
- STAT4_rna: symbol sa1183; levels 0-1
- ZC3H12A_rna: symbol sa1188; levels 0-1; fixed
- MMP9_rna: symbol sa1198; levels 0-1
- MMP9: symbol sa1200; levels 0-1
- MMP9: symbol sa1201; levels 0-1
- MAPK3_phosphorylated: symbol sa1207; levels 0-1
- MAP2K7_phosphorylated: symbol sa1213; levels 0-1
- YY1_rna: symbol sa1219; levels 0-1; fixed
- MMP3: symbol sa1227; levels 0-1
- MMP3: symbol sa1228; levels 0-1
- MMP1: symbol sa1229; levels 0-1
- MMP1: symbol sa1230; levels 0-1
- IL6: symbol sa1242; levels 0-1; fixed
- JAK2_phosphorylated: symbol sa1253; levels 0-1
- TNFSF11_rna: symbol sa1274; levels 0-1
- Osteoclastogenesis_phenotype: symbol sa1275; levels 0-1
- Bone Erosion_phenotype: symbol sa1276; levels 0-1
- STAT3_phosphorylated: symbol sa1278; levels 0-1
- STAT3_phosphorylated: symbol sa1279; levels 0-1
- p38MAPK_phosphorylated: symbol sa1285; levels 0-1
- Ca^_2+_ion: symbol sa1043; levels 0-1; fixed
- MIR192_rna: symbol sa1291; levels 0-1; fixed
- CAV1_rna: symbol sa1293; levels 0-1
- RAB5A_rna: symbol sa1296; levels 0-1
- CPNE3_rna: symbol sa1298; levels 0-1
- BAD_phosphorylated: symbol sa1302; levels 0-1
- IL12A_rna: symbol sa1310; levels 0-1
- IL18: symbol sa1311; levels 0-1
- SRC_phosphorylated: symbol sa1317; levels 0-1
- MIR338-5P_rna: symbol sa1318; levels 0-1; fixed
- IL1B: symbol sa1325; levels 0-1; fixed
- IL17A: symbol sa1329; levels 0-1; fixed
- WNT5A: symbol sa1332; levels 0-1; fixed
- CD40_rna: symbol sa1336; levels 0-1
- CD80_rna: symbol sa1337; levels 0-1
- CD86_rna: symbol sa1338; levels 0-1
- IFNA1_rna: symbol sa1339; levels 0-1
- CXCL10_rna: symbol sa1340; levels 0-1
- CXCL9_rna: symbol sa1341; levels 0-1
- CXCL11_rna: symbol sa1342; levels 0-1
- ADAMTS9_rna: symbol sa1345; levels 0-1
- TRAF3IP2_empty: symbol sa1351; levels 0-1
- TRAF3IP2_phosphorylated: symbol sa1352; levels 0-1
- TRAF6_phosphorylated: symbol sa1361; levels 0-1
- DVL1_phosphorylated: symbol sa1364; levels 0-1
- RUNX1: symbol sa1365; levels 0-1
- TP53_phosphorylated: symbol sa1366; levels 0-1
- TP73_phosphorylated: symbol sa1370; levels 0-1
- DYNLRB1: symbol sa1371; levels 0-1; fixed
- JUN_phosphorylated: symbol sa1372; levels 0-1
- CREB1_phosphorylated: symbol sa1373; levels 0-1
- DKK1_rna: symbol sa1384; levels 0-1
- AKT2_rna: symbol sa1386; levels 0-1
- MIR650_rna: symbol sa1388; levels 0-1; fixed
- ca2+_ion: symbol sa1397; levels 0-1
- PRRT2: symbol sa1400; levels 0-1
- CAMK2A: symbol sa1402; levels 0-1
- WNT: symbol sa1403; levels 0-1; fixed
- CTNNB1: symbol sa1415; levels 0-1
- GSK3B: symbol sa1416; levels 0-1
- CTNNB1: symbol sa1417; levels 0-1
- TCF/LEF: symbol sa1418; levels 0-1
- TCF/LEF: symbol sa1419; levels 0-1
- DKK1: symbol sa1422; levels 0-1
- FN1: symbol sa1423; levels 0-1
- Cell Chemotaxis/Recruitment/Infiltration_phenotype: symbol sa1424; levels 0-1
- CASP3_phosphorylated: symbol sa1436; levels 0-1
- YY1: symbol sa1437; levels 0-1
- BID: symbol sa1443; levels 0-1
- BAX: symbol sa1445; levels 0-1
- CASP9: symbol sa1447; levels 0-1
- MAP3K7_phosphorylated: symbol sa1451; levels 0-1
- NFKBIA_phosphorylated: symbol sa1464; levels 0-1
- MAP4K1: symbol sa1467; levels 0-1
- IRAK4: symbol sa1481; levels 0-1; fixed
- IRAK4: symbol sa1484; levels 0-1
- IRAK1: symbol sa1485; levels 0-1; fixed
- IRAK1: symbol sa1486; levels 0-1
- TAB1: symbol sa1497; levels 0-1; fixed
- TAB2: symbol sa1498; levels 0-1; fixed
- TICAM2: symbol sa1505; levels 0-1
- NFAT5_phosphorylated: symbol sa1506; levels 0-1
- STAT1_phosphorylated: symbol sa1523; levels 0-1
- FOS: symbol sa1524; levels 0-1
- IRF3_phosphorylated: symbol sa1528; levels 0-1
- IRF7_phosphorylated: symbol sa1529; levels 0-1
- MEF2C_phosphorylated: symbol sa1531; levels 0-1
- MAX_phosphorylated: symbol sa1533; levels 0-1
- PTEN: symbol sa1534; levels 0-1; fixed
- CCND1_rna: symbol sa1100; levels 0-1
- BRAF_phosphorylated: symbol sa1628; levels 0-1
- MMP13_rna: symbol sa1633; levels 0-1
- MMP13: symbol sa1635; levels 0-1
- Matrix Degradation_phenotype: symbol sa1636; levels 0-1
- ADAMTS4_rna: symbol sa1640; levels 0-1
- ADAMTS4: symbol sa1642; levels 0-1
- CCL2_rna: symbol sa1647; levels 0-1
- CCL5_rna: symbol sa1651; levels 0-1
- CCL2: symbol sa1655; levels 0-1
- CCL5: symbol sa1656; levels 0-1
- ICAM1: symbol sa1657; levels 0-1
- IL6: symbol sa1659; levels 0-1
- CXCL8: symbol sa1660; levels 0-1
- TNF: symbol sa1662; levels 0-1
- IL7: symbol sa1663; levels 0-1
- IL17A: symbol sa1664; levels 0-1
- IL1B: symbol sa1665; levels 0-1
- CALM1: symbol sa1666; levels 0-1; fixed
- CALCINEURIN: symbol sa1670; levels 0-1
- FOXO3: symbol sa1671; levels 0-1
- IRF5: symbol sa1672; levels 0-1
- CXCL16: symbol sa1674; levels 0-1; fixed
- TRADD_phosphorylated: symbol sa1682; levels 0-1
- FLIP_rna: symbol sa1684; levels 0-1
- BCL2L1_rna: symbol sa1691; levels 0-1
- RANK: symbol sa1694; levels 0-1; fixed
- NFATC1_rna: symbol sa1700; levels 0-1
- IRF8: symbol sa1704; levels 0-1; fixed
- IRF8: symbol sa1705; levels 0-1
- JAK1: symbol sa1707; levels 0-1
- SOCS3_rna: symbol sa1710; levels 0-1
- SOCS3: symbol sa1712; levels 0-1
- COMMD1: symbol sa1716; levels 0-1; fixed
- CTSK_rna: symbol sa1717; levels 0-1
- CALCR_rna: symbol sa1721; levels 0-1
- ITGB3_rna: symbol sa1724; levels 0-1
- NFATC1: symbol sa1727; levels 0-1
- NFATC1: symbol sa1728; levels 0-1
- IFNA1/IFNB1: symbol sa1729; levels 0-1
- TYK2_phosphorylated: symbol sa1734; levels 0-1
- HOMODIMER STAT3: symbol sa1735; levels 0-1
- SIN3A: symbol sa1736; levels 0-1; fixed
- HOMODIMER STAT3: symbol sa1737; levels 0-1
- IRF9: symbol sa1738; levels 0-1; fixed
- Inflammation_phenotype: symbol sa1739; levels 0-1
- CXCL9: symbol sa1740; levels 0-1
- CXCL10: symbol sa1743; levels 0-1
- CXCL11: symbol sa1744; levels 0-1; fixed
- CXCL1_rna: symbol sa1751; levels 0-1
- CXCL2_rna: symbol sa1752; levels 0-1
- CXCL3_rna: symbol sa1753; levels 0-1
- CXCL1: symbol sa1754; levels 0-1
- CXCL2: symbol sa1755; levels 0-1
- CXCL3: symbol sa1756; levels 0-1
- NFATC1: symbol sa1757; levels 0-1
- STAT2: symbol sa1760; levels 0-1; fixed
- IRF5_rna: symbol sa1772; levels 0-1
- IRF7_rna: symbol sa1775; levels 0-1
- IRF5: symbol sa1777; levels 0-1
- IRF7: symbol sa1778; levels 0-1
- HOMODIMER STAT1: symbol sa1779; levels 0-1
- HOMODIMER STAT1: symbol sa1780; levels 0-1
- IRF1_rna: symbol sa1782; levels 0-1
- IRF1: symbol sa1784; levels 0-1
- BCL2L1_rna: symbol sa1787; levels 0-1
- ITAM: symbol sa1794; levels 0-1; fixed
- SYK: symbol sa1796; levels 0-1
- PLCG1: symbol sa1798; levels 0-1
- SMAD7: symbol sa1799; levels 0-1
- JUP_rna: symbol sa1113; levels 0-1
- SFRP5: symbol sa1800; levels 0-1; fixed
- RAB5A: symbol sa1801; levels 0-1

Logical rules
- TAB1/TAB2/TAK1_complex: level 1 if csa10 = 1 or sa1467 = 1 or csa99 = 1 or sa1361 = 1; otherwise 0
   inputs: RIPK1/TRAF6_complex (activates), MAP4K1 (activates), TRAF2/TRAF5_complex (activates), TRAF6_phosphorylated (activates)
   PMID 18452992
   The network was generated through the use of IPA (QIAGEN Inc., https://www.qiagenbioinformatics.com/products/ingenuity-pathway-analysis). Reference hsa04064+8737 Reference hsa04064+7189 Reference hsa04668+7186
- TIRAP/MYD88_complex: level 1 if sa54 = 1 and sa53 = 1 and csa44 = 1; otherwise 0
   inputs: MYD88 (activates), TIRAP (activates), LY96/TLR2,4_complex (activates)
   PMID 18452992
- RIPK1/TRAF6_complex: level 1 if sa71 = 1 and sa72 = 1 and csa87 = 1; otherwise 0
   inputs: RIPK1 (activates), TRAF6 (activates), TICAM1/TICAM2_complex (activates)
   PMID 18452992
   Reference hsa04064+8737 Reference hsa04064+7189
- TBK1/IKBKE_complex: level 1 if sa76 = 1 and sa77 = 1 and sa80 = 1; otherwise 0
   inputs: TBK1 (activates), IKBKE (activates), TRAF3 (activates)
   PMID 18452992
   Reference hsa04620+7187 Reference hsa04620+9641 Reference hsa04620+29110
- IKK_complex: level 1 if (csa5 = 1 or sa197 = 1 or sa313 = 1 or sa112 = 1 or sa1400 = 1 or sa1451 = 1) and sa1352 = 0; otherwise 0
   inputs: TAB1/TAB2/TAK1_complex (activates), MAP3K14_phosphorylated (activates), AKT2_phosphorylated (activates), MAP4K4_phosphorylated (activates), PRRT2 (activates), MAP3K7_phosphorylated (activates), TRAF3IP2_phosphorylated (inhibits)
   PMID 18452992
   Reference hsa04010+1147 Reference hsa04064+9020 Reference hsa04062+10000
- NFKB_complex: level 1 if csa77 = 1 and csa16 = 1 and sa1716 = 0; otherwise 0
   inputs: IKBA/NFKB1/RELA_complex (activates), IKK_complex (activates), COMMD1 (inhibits)
   Reference hsa04602+4792 Reference hsa04064+4790
- NCF/CYBB/CYBA_complex: level 1 if sa368 = 1 or sa1043 = 1; otherwise 0
   inputs: RAC1,2 (activates), Ca^_2+_ion (activates)
   Reference hsa04670+653361
- TNF/TNFRSF1A,B_complex: level 1 if sa297 = 1; otherwise 0
   inputs: TNF (sa297) (activates)
   Reference hsa04010+7124
- CCNB1/CDC2_complex (csa30): level 1 if csa31 = 1 and sa812 = 1; otherwise 0
   inputs: CCNB1/CDC2_complex (csa31) (activates), CDC25B,C (activates)
   Reference hsa04115+983 Reference hsa04110+1022
- CCNB1/CDC2_complex (csa31): level 1 if csa30 = 1 and csa33 = 1; otherwise 0
   inputs: CCNB1/CDC2_complex (csa30) (activates), CCNH/CDK7_complex (activates)
   Reference hsa04110+1022 Reference hsa04110+902
- ICAM/ITGB2/ITGAL_complex: level 1 if csa88 = 1 and sa984 = 1; otherwise 0
   inputs: ITGAL/ITGB2/ICAM2,3_complex (activates), ICAM1 (sa984) (activates)
- PIK3AP1/PIK3R5_complex: level 1 if sa1117 = 1 and sa311 = 1; otherwise 0
   inputs: PIK3AP1 (activates), PIK3R5_phosphorylated (activates)
   Reference hsa04662+118788
- GRB2/BLNK_complex: level 1 if sa306 = 1 and sa1119 = 1; otherwise 0
   inputs: GRB2 (activates), BLNK (activates)
   Reference hsa04662+29760
- PARVG/ILK_complex: level 1 if sa1115 = 1 and sa858 = 1; otherwise 0
   inputs: PARVG (activates), ILK (activates)
   Reference hsa04510+29780
- FYN/CD3E_complex: level 1 if sa781 = 1 and sa780 = 1; otherwise 0
   inputs: FYN (activates), SH2D1A (activates)
   Reference hsa04660+2534
- FGF1/FGFR1_complex: level 1 if sa963 = 1; otherwise 0
   inputs: FGF1 (activates)
   Reference hsa04010+2246
- KLRK1/HCST_complex: level 1 if sa970 = 1; otherwise 0
   inputs: HCST (activates)
- TGFB1/TGFBR1_complex: level 1 if sa746 = 1; otherwise 0
   inputs: TGFB1 (activates)
- LY96/TLR2,4_complex: level 1 if sa979 = 1 and csa43 = 1; otherwise 0
   inputs: LY96 (activates), LBP/CD14_complex (activates)
   Reference hsa04620+23643
- VEGFC/MET_complex: level 1 if sa991 = 1; otherwise 0
   inputs: VEGFC (activates)

This is sample (SBML model, repository cellcollective/ccapi). (part 1 of 3)